Reaction: CO2 + methylamine + an alcohol = an N-methyl carbamate ester + H2O
Not balanced or not checked.
Compounds:
- CO2 (MNXM13; chebi:16526), CO2, charge 0, SMILES O=C=O
- methylamine (MNXM255; chebi:59338), CH6N, charge 1, SMILES [H]C([H])([H])[N+]([H])([H])[H]
- an alcohol (named as in the source reaction)
- an N-methyl carbamate ester (MNXM1561208; chebi:193110), C2H4NO2*, charge 0, SMILES [*]OC(=O)NC
- H2O (WATER; mnx:WATER), H2O, charge 0, SMILES [H]O[H]

The same reaction in each source database:
- Rhea: an N-methyl carbamate ester + H2O + H(+) = an alcohol + methylamine + CO2

Names: N-methylcarbamate hydrolase
EC numbers: 3.5.1.137 (N-methylcarbamate hydrolase)
Source identifiers: Rhea 74171
MetaNetX MNXR202050
